An enzyme

[Reaction]
- fluoroacetaldehyde + NAD+ + H2O = fluoroacetate + NADH + 2 H+

[Reactions in KEGG]
- Fluoroacetaldehyde + NAD+ + H2O <=> Fluoroacetate + NADH + H+ (R07156)

[Substrates]
- fluoroacetaldehyde; NAD+; H2O

[Products]
- fluoroacetate; NADH; H+

This enzyme is fluoroacetaldehyde dehydrogenase.
EC 1.2.1.69
Class: Oxidoreductases > Acting on the aldehyde or oxo group of donors > With NAD+ or NADP+ as acceptor
Systematic name: fluoroacetaldehyde:NAD+ oxidoreductase

[Comment]
- The enzyme from Streptomyces cattleya has a high affinity for fluoroacetate and glycolaldehyde but not for acetaldehyde.

[History]
- EC 1.2.1.69 created 2003

[References]
- Murphy CD et al. Isolation of an aldehyde dehydrogenase involved in the oxidation of fluoroacetaldehyde to fluoroacetate in Streptomyces cattleya. Appl Environ Microbiol 67:4919-21 (2001) PMID:11571203
- Murphy CD et al. Fluorinated natural products: the biosynthesis of fluoroacetate and 4-fluorothreonine in Streptomyces cattleya. Chemosphere 52:455-61 (2003) PMID:12738270
